Drug: Pronase (JAN)
KEGG drug D03457
Also called: Empynase-P (TN)

Efficacy
  Enzyme (proteolytic), Gastric mucus remover

Interactions
  DDI search

Classification
  Therapeutic category of drugs in Japan > 7  Agents not mainly for therapeutic purpose > 79  Other agents not mainly for therapeutic purpose > 799  Miscellaneous > 7990  Miscellaneous

Comment
  Therapeutic category: 7990
  Product: D03457<JP>

Cross-references
  CAS: 9036-06-0
  PubChem: 17397597
